# mTORC1 complex
Organism: Homo sapiens
Complex Portal accession: CPX-503
Also called: Mammalian TORC1; Mammalian target of rapamycin complex 1; Mammalian TOR complex 1; Mechanistic target of rapamycin complex 1; mTOR complex 1
Assembly: Heterohexamer

Serine/threonine protein kinase complex that regulates cellular metabolism, growth and survival in response to hormones, growth factors, nutrients, energy and stress signals by way of, directly or indirectly, affecting the phosphorylation of at least 800 proteins. Key pathways regulated by mTORC1 include: protein synthesis by phosphorylating key regulators of mRNA translation and ribosome synthesis; pyrimidine biosynthesis pathway; ribosome synthesis by activating RNA polymerase III-dependent transcription; lipid synthesis; mitochondrial biogenesis to maintain energy homeostasis; negative regulation of autophagy; feedback control on upstream growth factor signaling; regulation of microtubules. Inactivated by Rapamycin, stress and starvation, which, consequently, induces autophagy and ensures that cells grow only during favourable conditions. mTORC1 plays a role in cancer and obesity. Subcellular localization varies and may ensure precise spatial and temporal control of cell growth.

Properties: mTORC1 is an obligate dimer which adopts a cage-like architecture. The dimeric interfaces are formed by interlocking interactions between the MTOR and RPTOR subunits. MW = 1 MDa, approximate dimensions 290 x 210 x 135 A.

Gene Ontology: protein serine/threonine kinase activity (GO:0004674); cellular response to DNA damage stimulus (GO:0006974); cellular response to osmotic stress (GO:0071470); positive regulation of cell growth (GO:0030307); TORC1 complex (GO:0031931); positive regulation of glycolytic process (GO:0045821); cellular response to hypoxia (GO:0071456); cellular response to nutrient levels (GO:0031669); positive regulation of pentose-phosphate shunt (GO:1905857); positive regulation of lipid biosynthetic process (GO:0046889); negative regulation of autophagy (GO:0010507)

Components:
1. MTOR (Serine/threonine-protein kinase mTOR, UniProt P42345), 2 copies
2. RPTOR (Regulatory-associated protein of mTOR, UniProt Q8N122), 2 copies
3. MLST8 (Target of rapamycin complex subunit LST8, UniProt Q9BVC4), 2 copies

Disease: Cancer [MONDO:0004992]: A malignant neoplasm in which new abnormal tissue grow by excessive cellular division and proliferation more rapidly than normal and continues to grow after the stimuli that initiated the new growth cease.; Obesity [EFO:0001073]: A status with body weight that is grossly above the acceptable or desirable weight, usually due to accumulation of excess fats in the body. The standards may vary with age, sex, genetic or cultural background. In the body mass index, a BMI greater than 30.0 kg/m2 is considered obese, and a BMI greater than 40.0 kg/m2 is considered morbidly obese (morbid obesity).
Comment: The mTORC1 complex has been reported to localise in different cell compartments, however a greater number of evidences indicate it localises in the nucleus.
EC: 2.7.11.1
Rhea reactions: RHEA:17989, RHEA:46608
Reactome: R-HSA-377400
PDB structures: 4jsn, 4jsp, 4jt5, 4jt6, 4jsv, 4jsx, 5h64
EMDB maps: EMD-6668
ChEMBL targets: CHEMBL4296661
Evidence: physical interaction evidence used in manual assertion (ECO:0000353); intact:EBI-16188613
References: PMID 24385483, PMID 26678875, PMID 23636326, PMID 19143637, PMID 22500797, PMID 29424687, PMID 19299511, PMID 20670887, PMID 17041623, PMID 30647914, PMID 28283069